Type: protein
Organism: Homo sapiens

Curated causal relations that act on it:
- PRKCA (Protein kinase C alpha type) up-regulates [this protein] by phosphorylation at Thr59 (THIGPRTtRAQGISA).
  Evidence (PMID 12609995; Homo sapiens): Antibodies generated against phosphorylated threonine 58 were used to demonstrate phosphorylation in response to pma treatment of the cells with kinetics similar to vasodilator-stimulated phosphoprotein phosphorylation. A phospho-mimetic mutation at this site (t58e) generated a partially activated pkg that was more sensitive to cgmp levels. A phospho- mutation (t58a) revealed that this residue is important but not sufficient for pkg activation by pkc.
- [this protein] ([this protein]) up-regulates [this protein] by phosphorylation at Ser65 (TTRAQGIsAEPQTYR).
  Evidence (PMID 12080049; Homo sapiens): Serines 64 and 79 are homologous residues that are juxtaposed to the autoinhibitory pseudosubstrate site in cgmp-dependent protein kinase type ialpha and type ibeta (pkg-ialpha and pkg-ibeta), respectively. Autophosphorylation of this residue is associated with activation of type i pkgs.

Regulated entity: PRKG1
Identifier: Q13976
Protein name: cGMP-dependent protein kinase 1